trimethylarsine oxide
Rattus norvegicus, Comparative Toxicogenomics Database, MeSH C052920

Trimethylarsine oxide results in increased expression of mRNA:
- Aldh1a1, Casp3, Ccnd1, Ccne1, Cdh1, Cdh2, Cyp1a2, Cyp2b1, Cyp2c11, Faslg, Gjb1, Gsta2, Gstp1, Itih3, Mapk14, Ogg1, Pcna, Prkca, Prkcg (PMID 17481689)
- Abcb1a, Abcc1, Abcc2, Abcc3, Gstm1, Gstp1 (PMID 16436460)

Trimethylarsine oxide results in increased expression of protein:
- Abcb1a, Abcc1, Abcc2, Abcc3, Gstm1, Gstp1 (PMID 16436460)

Trimethylarsine oxide results in decreased expression of mRNA:
- Dnmt1, Krt18, Mapk8 (PMID 17481689)
- Gsta2 (PMID 16436460)

Trimethylarsine oxide affects the expression of mRNA:
- Cyp1a1 (PMID 17481689)

Trimethylarsine oxide results in decreased expression of protein:
- Gsta2 (PMID 16436460)

Interactions in context:
- AS3MT protein results in increased chemical synthesis of trimethylarsine oxide (PMID 15606138)
- Glutathione affects the reaction [AS3MT protein results in increased chemical synthesis of trimethylarsine oxide] (PMID 15606138)
- [trimethylarsine oxide co-treated with Diethylnitrosamine] results in increased expression of CYP2B1 mRNA (PMID 12115560)
- [trimethylarsine oxide co-treated with Diethylnitrosamine] results in increased expression of CYP2B1 protein (PMID 12115560)
- [trimethylarsine oxide co-treated with Diethylnitrosamine] results in increased expression of CYP2B2 mRNA (PMID 12115560)
